Protoporphyrin-IX biosynthesis in Neisseria gonorrhoeae (strain NCCP11945)

Class: Porphyrin-containing compound metabolism

Sub-pathway: 5-aminolevulinate from L-glutamyl-tRNA(Glu)
Step 1 of 2: Glutamyl-tRNA reductase, gene hemA (NGK_1655), UniProt B4RNE5, EC 1.2.1.70
  (S)-4-amino-5-oxopentanoate + tRNA(Glu) + NADP(+) = L-glutamyl-tRNA(Glu) + NADPH + H(+) [RHEA:12344]
  Evidence for the pathway: by sequence model
Step 2 of 2: Glutamate-1-semialdehyde 2,1-aminomutase, gene hemL (NGK_0050), UniProt B4RNX2, EC 5.4.3.8
  (S)-4-amino-5-oxopentanoate = 5-aminolevulinate [RHEA:14265]
  Cofactors: pyridoxal 5'-phosphate
  Location: Cytoplasm
  Evidence for the pathway: by sequence model

Sub-pathway: coproporphyrinogen-III from 5-aminolevulinate
Step 4 of 4: Uroporphyrinogen decarboxylase, gene hemE (NGK_0519), UniProt B4RK59, EC 4.1.1.37
  uroporphyrinogen III + 4 H(+) = coproporphyrinogen III + 4 CO2 [RHEA:19865]
  Location: Cytoplasm
  Function: Catalyzes the decarboxylation of four acetate groups of uroporphyrinogen-III to yield coproporphyrinogen-III.
  Evidence for the pathway: by sequence model
